Alanine and aspartate metabolism in Acinetobacter baumannii AYE
Subsystem of iCN718, a genome-scale metabolic model of Acinetobacter baumannii AYE. It holds 8 reactions and 10 genes.

reaction | equation | compartment | EC | gene rule | PMID
ASNTRAT: Aspartyl-tRNA(Asn) amidotransferase | L-Aspartyl-tRNA(Asn) + ATP C10H12N5O13P3 + L-Glutamine + H2O ⇌ ADP C10H12N5O10P2 + L-Asparaginyl-tRNA(Asn) + L-Glutamate + H+ + Phosphate | cytosol | 6.3.5.6 | gatB [ABAYE_RS04045] and ABAYE_RS04050 and ABAYE_RS04055 | -
ASPTA: Aspartate transaminase | 2-Oxoglutarate + L-Aspartate ⇌ L-Glutamate + Oxaloacetate | cytosol | 2.6.1.1 | ABAYE_RS05270 | -
ALATRS: Alanyl-tRNA synthetase | L-Alanine + ATP C10H12N5O13P3 + TRNA(Ala) ⇌ L-Alanyl-tRNA(Ala) + AMP C10H12N5O7P + Diphosphate | cytosol | 6.1.1.7 | ABAYE_RS13005 | -
ASPR: Aspartate racemase | D-Aspartate ⇌ L-Aspartate | cytosol | 5.1.1.13 | ABAYE_RS07190 | -
ASNS1: Asparagine synthase (glutamine-hydrolysing) | L-Aspartate + ATP C10H12N5O13P3 + L-Glutamine + H2O → AMP C10H12N5O7P + L-Asparagine + L-Glutamate + H+ + Diphosphate | cytosol | 6.3.5.4 | - | -
ASNN: L-asparaginase | L-Asparagine + H2O → L-Aspartate + Ammonium | cytosol | 3.5.1.38, 3.5.5.4, 3.5.1.1 | ABAYE_RS16655 or ABAYE_RS11115 | -
ASPTRS: Aspartyl-tRNA synthetase | L-Aspartate + ATP C10H12N5O13P3 + TRNA(Asp) → AMP C10H12N5O7P + L-Aspartyl-tRNA(Asp) + Diphosphate | cytosol | 6.1.1.12, 6.1.1.23 | ABAYE_RS03490 | -
NBAHH_ir: Nalpha-(beta-alanyl)-L-histidine hydrolase IR | L-Carnosine + H2O → Beta-Alanine + L-Histidine | cytosol | - | ABAYE_RS06480 | -